coumarin metabolism (to melilotic acid) (MetaCyc pathway; reactions matched in BKMS-react)

1. dihydrocoumarin + H2O = melilotate
   enzyme: 1,4-lactonase (EC 3.1.1.25); dihydrocoumarin hydrolase (EC 3.1.1.35)
   note: natural substrates
   ids: KEGG R03692; MetaCyc DIHYDROCOUMARIN-LIPASE-RXN; BRENDA BR11716
2. H+ + coumarin + NADPH = 3,4-dihydrocoumarin + NADP+
   enzyme:  (EC 1.3)
   note: natural substrates
   ids: MetaCyc RXN-8250
Gene names in square brackets are Swiss-Prot proteins with that EC number.